Ubiquinone biosynthesis in Paracoccidioides brasiliensis (strain Pb03)

Class: Cofactor biosynthesis

Member: Ubiquinone biosynthesis protein COQ4, mitochondrial, gene COQ4, UniProt C0SDJ3, EC 4.1.1.130
  a 4-hydroxy-3-methoxy-5-(all-trans-polyprenyl)benzoate + H(+) = a 2-methoxy-6-(all-trans-polyprenyl)phenol + CO2 [RHEA:81179]
  Cofactors: Zn(2+)
  Location: Mitochondrion inner membrane; Peripheral membrane protein; Matrix side
  Evidence for the pathway: by sequence model
